Connection between editing and modification
Determinants of tRNA editing and modification: avoiding conundrums, affecting function. Zdeněk Paris, et al. Semin Cell Dev Biol. ;23(3):269-274. PMC3345058, F3

Connection between editing and modification. Following import into the mitochondria of kinetoplasts (T. brucei and Leishmania), tRNAs are edited and thiolated. In T. brucei thiolation at the unusual position 33 serves as a negative determinant for editing. In marsupials editing creates the recognition motif for the enzyme guanosine transglycosylase (GTG) required for the biosynthesis of the nucleotide queosine (Q). Mtu1, Nfs and Isd11 refer to factors of the FeS-cluster biosynthetic pathway that also required for thiolation.
